Raman2005 - Mycolic acid pathway of M. tuberculosis (BioModels BIOMD0000001046): genome-scale metabolic model of Mycobacterium tuberculosis
Publication: PMID 16261191, PMID 16261191
The mycobacterial cell wall is a distinctive thick layer that protects the tubercle bacillus from general antibiotics and the host’s immune system. Mycolic acids, which are long-chain α-alkyl-β-hydroxy fatty acids, are the major constituents of this protective layer, and their synthesis has been shown to be critical for the survival of M. tuberculosis. This model captures the mycolic acid pathway in M. tuberculosis with 197 metabolites participating in 219 reactions catalysed by 28 proteins. The model helps in the rational identification of potential anti-tubercular drug targets.

The model has 249 reactions, 198 metabolites and 28 genes. Metabolites by compartment: cytoplasm 198.

Subsystems (reactions, genes):
- Reactions with no subsystem: 220, 28
- Exchange and demand reactions: 29, 0